RHEA:68192: phytol + decanoyl-CoA = decanoate phytyl ester + CoA

Left side:
- phytol: CHEBI:17327; formula C20H40O, charge 0; SMILES C/C(=C\CO)CCC[C@H](C)CCC[C@H](C)CCCC(C)C
- decanoyl-CoA [decanoyl-CoA(4−)]: CHEBI:61430; formula C31H50N7O17P3S, charge -4; SMILES CCCCCCCCCC(=O)SCCNC(=O)CCNC(=O)[C@H](O)C(C)(C)COP(=O)([O-])OP(=O)([O-])OC[C@H]1O[C@@H](n2cnc3c(N)ncnc32)[C@H](O)[C@@H]1OP(=O)([O-])[O-]
Right side:
- decanoate phytyl ester [caprate phytyl ester]: CHEBI:177028; formula C30H58O2, charge 0; SMILES CCCCCCCCCC(=O)OC/C=C(\C)CCC[C@H](C)CCC[C@H](C)CCCC(C)C
- CoA [coenzyme A(4−)]: CHEBI:57287; formula C21H32N7O16P3S, charge -4; SMILES CC(C)(COP(=O)([O-])OP(=O)([O-])OC[C@H]1O[C@@H](n2cnc3c(N)ncnc32)[C@H](O)[C@@H]1OP(=O)([O-])[O-])[C@@H](O)C(=O)NCCC(=O)NCCS
Reaction SMILES (left to right): C/C(=C\CO)CCC[C@H](C)CCC[C@H](C)CCCC(C)C.CCCCCCCCCC(=O)SCCNC(=O)CCNC(=O)[C@H](O)C(C)(C)COP(=O)([O-])OP(=O)([O-])OC[C@H]1O[C@@H](N2C=NC3=C(N)N=CN=C32)[C@H](O)[C@@H]1OP(=O)([O-])[O-]>>CCCCCCCCCC(=O)OC/C=C(\C)CCC[C@H](C)CCC[C@H](C)CCCC(C)C.CC(C)(COP(=O)([O-])OP(=O)([O-])OC[C@H]1O[C@@H](N2C=NC3=C2N=CN=C3N)[C@H](O)[C@@H]1OP(=O)([O-])[O-])[C@@H](O)C(=O)NCCC(=O)NCCS
Status: approved, chemically balanced.
Cross-references: MetaCyc RXN-24165
Specific form of: phytol + a fatty acyl-CoA = a fatty acid phytyl ester + CoA (RHEA:68128)

Enzymes curated in Swiss-Prot (2 proteins, 1 organisms):
- Arabidopsis thaliana (Mouse-ear cress): PES2, Phytyl ester synthase 2, chloroplastic (Q9LW26; physiological direction left-to-right; experimental; PMID:22623494); PES1, Phytyl ester synthase 1, chloroplastic (Q9ZVN2; physiological direction left-to-right; experimental; PMID:22623494)

Literature: PMID:22623494, PMID:16306049
